Relations of Homo sapiens ATXN7L3B in Comparative Toxicogenomics Database, through Pathway Commons

ATXN7L3B is affected by Lactic Acid [PMID 30851411]; all-trans-retinoic acid [PMID 15498508]; benzo[a]pyrene [PMID 26238291]; cadmium atom [PMID 23369406, 35301059]; cyclosporin A [PMID 25562108]; doxorubicin [PMID 29803840]; geldanamycin [PMID 26705709]; ivermectin [PMID 32959892]; methylarsonous acid [PMID 23487506]; resorcinol [PMID 22623647]; tamibarotene [PMID 15498508]; thimerosal [PMID 27188386]; torcetrapib [PMID 23228038]; urethane [PMID 28818685]; valproic acid [PMID 23179753]; vorinostat [PMID 27188386].